Possible Homo sapiens genes, matched automatically to the figure's text: CES1, SNU13, FANCC, ADH1A, NDUFAB1, SLC33A1, CES3, BCAT1, CES5A, CES2, CES4A, OLR1, NISCH, ESS2, FANCB, PDCD1

Caption: Schematic of the two pathways that make precursors for ester biosynthesis. The fatty acid pathway contributes to the straight chain esters while the Ile biosynthesis pathway contributes to the branched chain pathway. Colored sections show the relative expression patterns of genes that were differentially expressed in skin in response to ethylene treatment, as detected by microarray and confirmed by qPCR. Red depicts the level of highest expression and white the lowest. Sections from left to right are 0, 4, 18, 96, and 192 h after ethylene addition and 192 h no-ethylene control. Genes that showed changes in expression in skin on the microarray but were not confirmed by qPCR are indicated with an asterisk.
Paper: A Genomics Approach Reveals That Aroma Production in Apple Is Controlled by Ethylene Predominantly at the Final Step in Each Biosynthetic Pathway. Robert J. Schaffer, et al. Plant Physiol. 2007 Aug;144(4):1899-1912. PMC1949883, Figure 3
Pathway figure: The two pathways that make precursors for ester biosynthesis
